Organism: Homo sapiens

Ligands in cell-cell communication lists:
1. MDK (Midkine): listed by CellTalkDB, LIANA consensus, LRdb, OmniPath ligrecextra, Ramilowski 2015, iTALK; putative; PMID 32196115

Receptor: GPC2
Protein name: Glypican-2